Gut Microbiota bile acid metabolism: Lithocholate increases intestinal phosphate absorption via VDR. (Human-Clostridium scindens)
GO-CAM causal activity model. Organism: Homo sapiens, [Clostridium] scindens.
Gene products: CLDN3, VDR, baiA2

Activities in causal order:
1. nuclear receptor activity, enabled by VDR [direct assay: PMID 12016314, PMID 32354638]
   occurs in: nucleus (part of intestinal epithelial cell) [PMID 16207705]
   part of: response to bile acid (part of phosphate ion transmembrane transport) [PMID 12016314, PMID 32354638]
   small-molecule activator (+): lithocholate
   is causally upstream of, negative effect (-) step 2 (CLDN3 structural molecule activity) [direct assay: PMID 12016314, PMID 32354638]
2. structural molecule activity, enabled by CLDN3 [direct assay: PMID 36008380]
   occurs in: tight junction (part of intestinal mucosa) [PMID 36008380]
   part of: negative regulation of phosphate transmembrane transport (part of cell-cell junction maintenance) [PMID 36008380]
3. oxidoreductase activity, acting on the CH-OH group of donors, NAD or NADP as acceptor, enabled by baiA2 [direct assay: PMID 23836456]
   chenodeoxycholate => lithocholate [PMID 23836456]